GBA1
Organism: Homo sapiens

Complexes listed under this subunit:
- GBA1 x2 [PDB; PDB:6yut, PDB:6q6k, PDB:2v3e, PDB:6ytp, PDB:6q6l, PDB:2f61, PDB:2vt0, PDB:7nwv]